DNMT1: innate immunity interactions
Curated in InnateDB. Organism: Homo sapiens.

Complex of 3 interactors (physical association). coimmunoprecipitation, T cell, PMID 15870198
Complex of 4 interactors (physical association). chromatin immunoprecipitation assays, T cell, T-cell lymphoma cell, PMID 15870198
DNMT1 interacts with CEBPD (physical association). chromatin immunoprecipitation assay, epithelial cell, cervical cancer cell line, PMID 18753137
DNMT1 interacts with GAD1 (physical association; GAD1 dna). chromatin immunoprecipitation assay, frontal lobe, PMID 28229923
DNMT1 interacts with GAD2 (physical association; GAD2 dna). chromatin immunoprecipitation assay, frontal lobe, PMID 28229923
DNMT1 interacts with IL8 (physical association; IL8 dna). chromatin immunoprecipitation assay, astrocyte, astrocytoma cell line, PMID 27913583
DNMT1 interacts with RELN (physical association; RELN dna). chromatin immunoprecipitation assay, frontal lobe, PMID 28229923
DNMT1 interacts with SPARC (physical association). chromatin immunoprecipitation assays, colorectal cancer cell line, PMID 18458674
DNMT1 interacts with SPRY2 (physical association; SPRY2 dna). chromatin immunoprecipitation assay, epithelial cell, hepatoma cell line, PMID 28196140
PTPN6 physically interacts with DNMT1 (physical interaction). chromatin immunoprecipitation assays, T cell, T-cell lymphoma cell, PMID 15870198